MNXR143077: Exchange reaction for Taurodeoxycholic acid

Reaction: taurodeoxycholate (MNXM9132) [side 1] = taurodeoxycholate (MNXM9132) [side 2]
Mass and charge balanced. Transport between compartments.

The same reaction in each source database:
- BiGG EX_tdechola_e (Exchange reaction for Taurodeoxycholic acid): Taurodeoxycholate [model boundary] = Taurodeoxycholate [extracellular]
- BiGG SK_tdechola_c (Sink for Taurodeoxycholic Acid): Taurodeoxycholate [model boundary] = Taurodeoxycholate [cytosol]
- Rhea 71863: taurodeoxycholate(out) = taurodeoxycholate(in)
- VMH TDECHOLAtex: Taurodeoxycholic acid [extracellular] => Taurodeoxycholic acid [periplasm]
